A human disease entry

## Genes
  (XAN1) XDH (xanthine dehydrogenase)
  (XAN2) MOCOS (molybdenum cofactor sulfurase)

## Pathways
  Purine metabolism (hsa00230)
  Folate biosynthesis (hsa00790)

## Networks
  Molybdenum cofactor biosynthesis (nt06025)

Name of this disease: Xanthinuria
KEGG disease H00192
Category: Inherited metabolic disorder

Xanthinuria is characterized by very low concentration of uric acid in blood and urine and high concentration of urinary xanthine. Xanthinuria is classified into 2 groups, types I (XAN1) and II (XAN2). Patients with XAN1 lack only xanthine dehydrogenase/xanthine oxidase (XDH/XO) activity, while patients with type II lack both XDH/XO and aldehyde oxidase activities. It has been suggested that the mutation in the molybdenum cofactor sulfurase gene is responsible for XAN2.

## Subgroups
  Molybdenum cofactor deficiency

## Classification
  Human diseases in ICD-11 classification > 05 Endocrine, nutritional or metabolic diseases > Metabolic disorders > Inborn errors of metabolism > 5C55  Inborn errors of purine, pyrimidine or nucleotide metabolism
  Pathway-based classification of diseases > Cofactor/vitamin metabolism > nt06025  Molybdenum cofactor biosynthesis

## Cross-references
  ICD-11: 5C55.00
  ICD-10: E79.9
  MeSH: C562584 C566358
  OMIM: 278300 603592

## References
  Sebesta I et al. Hereditary xanthinuria is not so rare disorder of purine metabolism. Nucleosides Nucleotides Nucleic Acids 37:324-328 (2018) doi:10.1080/15257770.2018.1460478
  Ichida K et al. Identification of two mutations in human xanthine dehydrogenase gene responsible for classical type I xanthinuria. J Clin Invest 99:2391-7 (1997) PMID:9153281 [XDH]
  Levartovsky D et al. XDH gene mutation is the underlying cause of classical xanthinuria: a second report. Kidney Int 57:2215-20 (2000) PMID:10844591 [XDH]
  Yamamoto T et al. Identification of a new point mutation in the human molybdenum cofactor sulferase gene that is responsible for xanthinuria type II. Metabolism 52:1501-4 (2003) PMID:14624414 [MOCOS]
